Pathway figure: RNAi and Homologous Over-Expression Based Functional Approaches Reveal Triterpenoid Synthase Gene-Cycloartenol Synthase Is Involved in Downstream Withanolide Biosynthesis in Withania somnifera
Paper: RNAi and Homologous Over-Expression Based Functional Approaches Reveal Triterpenoid Synthase Gene-Cycloartenol Synthase Is Involved in Downstream Withanolide Biosynthesis in Withania somnifera. Smrati Mishra, et al. PLoS One. 2016;11(2):e0149691. PMC4769023, F1

Caption: IPP, isopentenyl pyrophosphate; MVA, mevalonate; MEP, 2-C-methyl-D-erythritol 4-phosphate GPPS, geranyl pyrophosphate synthase; FPPS, farnasyl pyrophosphate synthase; SS, squalene synthase; SE squalene epoxidase; CAS, cycloartenol synthase; LAS, lanosterol synthase; LS, lupeol synthase; BAS, beta amyrin synthase; AAS, alpha amyrin synthase.
